triacylglycerol degradation (LIPAS-PWY)

Organism: Pseudomonas aeruginosa PAO1
Source: PAMDB

Proteins:
lipase LipC (lipC, PA4813); lipase modulator protein (lipH, PA2863); probable lipase (PA2949); probable lipase (PA1615)

Metabolites:
Hydrogen ion; Water; Glycerol